MNXR163489: (E)-1-(glutathione-S-yl)-omega-(methylthio)alkylhydroximate gamma-glutamylhydrolase

Reaction: an (E)-1-(glutathione-S-yl)-omega-(methylsulfanyl)alkylhydroximate (MNXM730804) + H2O (WATER) = L-glutamate (MNXM741173) + an S-[(1E)-1-(hydroxyimino)-omega-(methylsulfanyl)alkyl]-L-cysteinylglycine (MNXM741826)
Mass and charge balanced.
Compounds:
- an (E)-1-(glutathione-S-yl)-omega-(methylsulfanyl)alkylhydroximate (MNXM730804; chebi:136061), C15H25N4O7S2, charge -1, SMILES CSCCC/C(=N\O)SC[C@H](NC(=O)CC[C@H]([NH3+])C(=O)[O-])C(=O)NCC(=O)[O-]
- H2O (WATER; mnx:WATER), H2O, charge 0, SMILES [H]O[H]
- L-glutamate (MNXM741173; chebi:29985), C5H8NO4, charge -1, SMILES [NH3+][C@@H](CCC(=O)[O-])C(=O)[O-]
- an S-[(1E)-1-(hydroxyimino)-omega-(methylsulfanyl)alkyl]-L-cysteinylglycine (MNXM741826; chebi:136825), C10H19N3O4S2, charge 0, SMILES CSCCC/C(=N\O)SC[C@H]([NH3+])C(=O)NCC(=O)[O-]
EC numbers: 3.4.19.16 (glucosinolate gamma-glutamyl hydrolase)

The same reaction in each source database:
- KEGG R11792 ((E)-1-(glutathione-S-yl)-omega-(methylthio)alkylhydroximate gamma-glutamylhydrolase): (E)-1-(Glutathione-S-yl)-omega-(methylthio)alkylhydroximate + H2O <=> (E)-1-(L-Cysteinylglycine-S-yl)-N-hydroxy-omega-(methylsulfanyl)alkane-1-imine + L-Glutamate
